Pathway figure: Branched‐Chain A Keto‐Acid Dehydrogenase Kinase‐Mediated AKT Phosphorylation Promotes RCC Tumorigenesis and Drug Resistance
Paper: Branched‐Chain α Keto‐Acid Dehydrogenase Kinase‐Mediated AKT Phosphorylation Promotes RCC Tumorigenesis and Drug Resistance. Qin Tian, et al. Adv Sci (Weinh). 2025 Oct;12(40). PMC12561327, F7
Text mining of the figure suggests these Homo sapiens genes: BCKDK, MTOR, ABCB1

Caption: Schematic diagram of BCKDK promoting RCC progression via AKT‐related signaling pathways
